# probable short-chain dehydrogenase (PA5150)

Organism: Pseudomonas aeruginosa PAO1
Location: Cytoplasmic
General function: metabolic process
Specific function: oxidoreductase activity